ceramidase
EC 3.5.1.23
Class: Hydrolases > Acting on carbon-nitrogen bonds, other than peptide bonds > In linear amides
Systematic name: N-acylsphingosine amidohydrolase
Also called: acylsphingosine deacylase; glycosphingolipid ceramide deacylase

Reaction
- a ceramide + H2O = a carboxylate + sphingosine

Reactions in KEGG
- Dihydroceramide + H2O <=> Fatty acid + Sphinganine (R06518)
- Phytoceramide + H2O <=> Fatty acid + Phytosphingosine (R06528)
- N-Acylsphingosine + H2O <=> Carboxylate + Sphingosine (R01493)
- N-Acylsphingosine + H2O <=> Fatty acid + Sphingosine (R01494)

Substrates
- ceramide; H2O

Products
- carboxylate; sphingosine

Pathways
- Sphingolipid metabolism (map00600)
- Metabolic pathways (map01100)

Orthologs
- neutral ceramidase (ASAH2, K12349): human ASAH2; Arabidopsis AT1G07380, AT2G38010, AT5G58980
- alkaline ceramidase (ACER1_2, ASAH3, K01441): human ACER1, ACER2
- acid ceramidase (ASAH1, K12348): human ASAH1

History
- EC 3.5.1.23 created 1972, modified 1990

References
- Nilsson A. The presence of spingomyelin- and ceramide-cleaving enzymes in the small intestinal tract. Biochim Biophys Acta 176:339-47 (1969) PMID:5775951
- Yavin E and Gatt S. Enzymatic hydrolysis of sphingolipids. 8. Further purification and properties of rat brain ceramidase. Biochemistry 8:1692-8 (1969) PMID:5805303
